Klk1b22 (MGI:MGI:95291)
GO-CAM causal activity model. Organism: Mus musculus.

Annotated activities:
- Klk1b22 acts causally upstream of or within zymogen activation [direct assay: PMID 9507064]
- Klk1b22 has peptidase activity [direct assay: PMID 9507064]